Kinase or kinase group: SYK (spleen associated tyrosine kinase)
Organism: Homo sapiens
Source: Phospho.ELM

Substrates and sites (17):
- BLNK (B cell linker): Y72 EQWSDDFDSDYENPDEHSDSE; Y84 NPDEHSDSEMYVMPAEENADD; Y96 MPAEENADDSYEPPPVEQETR; Y178 PKGLLEDEADYVVPVEDNDEN; PMID 12456653, 9697839
- CBL (Cbl proto-oncogene): Y700 EQCEGEEDTEYMTPSSRPLRP; Y731 DCDQQIDSCTYEAMYNIQSQA; Y774 PEESENEDDGYDVPKPPVPAV; PMID 9525940
- DUSP3 (dual specificity phosphatase 3): Y138 YSRSPTLVIAYLMMRQKMDVK; PMID 12447358
- FCGR2A (Fc gamma receptor IIa): Y281 KRQLEETNNDYETADGGYMTL; Y288 NNDYETADGGYMTLNPRAPTD; Y304 RAPTDDDKNIYLTLPPNDHVN; PMID 8756631
- FCGR2C (Fc gamma receptor IIc (gene/pseudogene)): Y287 KRQPEETNNDYETADGGYMTL; PMID 8756631
- HCLS1 (hematopoietic cell-specific Lyn substrate 1): Y378 PEPEPEPENDYEDVEEMDRHE; Y397 HEQEDEPEGDYEEVLEPEDSS; PMID 9104825
- ITGB3 (integrin subunit beta 3): Y785 EATSTFTNITYRGT; PMID 8631894
- LCP2 (lymphocyte cytosolic protein 2): Y113 GGWSSFEEDDYESPNDDQDGE; Y128 DDQDGEDDGDYESPNEEEEAP; PMID 15388330
- MAP4K1 (mitogen-activated protein kinase kinase kinase kinase 1): Y381 KQLSESSDDDYDDVDIPTPAE; PMID 11514608
- PLCG1 (phospholipase C gamma 1): Y771 LEKIGTAEPDYGALYEGRNPG; Y783 ALYEGRNPGFYVEANPMPTFK; PMID 8657103
- PRKCA (protein kinase C alpha): Y658 IDQSDFEGFSYVNPQFVHPIL; PMID 12881490
- PTK2B (protein tyrosine kinase 2 beta): Y402 SESCSIESDIYAEIPDETLRR; PMID 8816475
- SHC1 (SHC adaptor protein 1): Y349 EEEEEPPDHQYYNDFPGKEPP; Y350 EEEEPPDHQYYNDFPGKEPPL; Y427 PGRELFDDPSYVNVQNLDKAR; PMID 9710204
- SLC4A1 (solute carrier family 4 member 1 (Diego blood group)): Y8 MEELQDDYEDMMEENLEQ; Y21 MMEENLEQEEYEDPDIPESQM; Y359 SSPAKPDSSFYKGLDLNGGPD; Y904 TFDEEEGRDEYDEVAMPV; PMID 10942405
- SNCA (synuclein alpha): Y125; Y136; Y133
- SYK (spleen associated tyrosine kinase): Y348 REALPMDTEVYESPYADPEEI; Y352 PMDTEVYESPYADPEEIRPKE; Y525 LSKALRADENYYKAQTHGKWP; Y526 SKALRADENYYKAQTHGKWPV; PMID 8657103
- TYROBP (transmembrane immune signaling adaptor TYROBP): Y91 KQRITETESPYQELQGQRSDV; Y102 QELQGQRSDVYSDLNTQRPYY; PMID 9490415
